Compound: Diethanolamine
KEGG compound C06772

## Properties
Formula: C4H11NO2
Exact mass: 105.0790
Mol weight: 105.14

## Reactions
Ethanolamine + Acetaldehyde <=> Diethanolamine (R05381, EC 4.3.3.-)
Triethanolamine <=> Diethanolamine + Acetaldehyde (R05382, EC 4.3.3.-)

## Pathways
Glycerophospholipid metabolism (map00564)

## Comment
Same as: D02337

## Cross-references
CAS: 111-42-2
PubChem: 8992
ChEBI: 28123
NIKKAJI: J808G
